Reaction: H2O + NADP+ + 3,4-Dihydroxymandelaldehyde <-> H+ + NADPH + 3,4-Dihydroxymandelate (SABIO-RK)